Automatic matches of the figure's words to Mus musculus gene names (unchecked): us, H2, am, oh

Caption: Scheme of the synthetic procedure and piezocatalytic anticancer of GO/BCT:Mn MDM. a, Schematic diagram of GO/BCT:Mn MDM reaching the tumor site for action. GO/BCT:Mn MDM is injected into mice via tail vein and enriched at the tumor site via enhanced permeability and retention (EPR) effect. GO/BCT:Mn MDM is subsequently endocytosed by tumor cells and undergo lysosomal escape into the cytoplasm. Under ultrasound stimulation, GO/BCT:Mn MDM polarization generates electron-hole pairs, where the electrons reduce H+ to H2, while the holes oxidize NADH to NAD+ via the Seebeck effect, preventing the conversion of OAA to malate, and therefore inducing apoptosis in tumor cells. b, Schematic of the internal polarization of GO/BCT:Mn MDM. Under ultrasound stimulation, the internal electrons of GO/BCT:Mn MDM are shifted due to mechanical forces, resulting in the formation of a built-in electric fiel, and the formation of electrons and holes on its surface. c, Schematic representation of GO/BCT:Mn MDM manipulation of H+ consumption in tumor cells. Electrons generated by GO/BCT:Mn MDM in response to ultrasound stimulation reduce H+ to H2 (Reaction 1), thereby lowering the mitochondrial membrane potential (MMP), which in turn decreases the activity of the mitochondrial respiratory chain complexes I-V, and ultimately induces apoptosis in tumor cells. d, Schematic illustration of GO/BCT:Mn MDM manipulate malate depletion in tumor metabolism. The holes generated by GO/BCT:Mn MDM upon ultrasound stimulation oxidize NADH to NAD+ (Reaction 2), thereby inhibiting the conversion of OAA to malate. Malate depletion blocks the malate/aspartate shuttle pathway, which reduces the MMP and the concentration of malate in the mitochondrial matrix, inhibiting the tricarboxylic acid (TCA) cycle, thereby affecting the efficiency of energy metabolism in tumor cells, and ultimately inducing apoptosis in tumor cells
Paper: Sonogenic malate depleting modulator for tumor metabolic reprogramming and antitumor immune activation. Run Yang, et al. Bioact Mater. 2026 Feb;56(NA). PMC12702302, F1
Pathway figure: Scheme of the synthetic procedure and piezocatalytic anticancer of GO/BCT:Mn MDM
